Critical Review on Vasoactive Nutrients for the Management of Endothelial Dysfunction and Arterial Stiffness in Individuals under Cardiovascular Risk
A Critical Review on Vasoactive Nutrients for the Management of Endothelial Dysfunction and Arterial Stiffness in Individuals under Cardiovascular Risk. Davi Vieira Teixeira da Silva, et al. Nutrients. 2023 Jun;15(11). PMC10255314, F2

The metabolic pathway for L-arginine and L-citrulline obtained from food sources, urea cycle and NO biosynthesis (A); NO biosynthesis from L-arginine by eNOS promotes vasodilation by activating guanylate cyclase to form cGMP that, in turn, decreases Ca2+ within smooth muscle cells, diminishing vascular tone and leading to vasodilation (B). eNOS—endothelial nitric oxide synthase, BH4—tetrahydrobiopterin, FAD—flavin adenine dinucleotide, FMN—flavin mononucleotide, GC—guanylate cyclase, GTP—guanosine triphosphate, cGMP—cyclic guanosine monophosphate, Ca2+—calcium ions

Automatic matches of the figure's words to Homo sapiens gene names (unchecked): PTPN5, CCNG1, CCNG2, NOS3, ENO4, BRCA2, FANCD2, PSEN1, FMN1, DECR1, SGCB, GUCY1A2, GUCY1A1, GUCY1B1, GUCY1B2, MTG1
